Organism: Homo sapiens

Receptors in cell-cell communication lists:
1. ACVR2A (Activin receptor type-2A): listed by CellTalkDB, ConnectomeDB2025, LIANA consensus, LRdb, NicheNet v1, NicheNet v2, OmniPath ligrecextra; inferred from the human pair; predicted; PMID 32196115, 11952836
2. ACVR2B (Activin receptor type-2B): listed by CellTalkDB, ConnectomeDB2025, LIANA consensus, LRdb, NicheNet v1, NicheNet v2, OmniPath ligrecextra; inferred from the human pair; predicted; PMID 32196115, 11952836
3. ACVR1B (Activin receptor type-1B): listed by CellTalkDB, LIANA consensus, LRdb, NicheNet v1, NicheNet v2, OmniPath ligrecextra; predicted; PMID 32196115
4. ACVR1C (Activin receptor type-1C): listed by NicheNet v1; predicted
5. BMP15 (Bone morphogenetic protein 15): listed by OmniPath ligrecextra; inhibition
6. BMP2 (Bone morphogenetic protein 2): listed by OmniPath ligrecextra; inhibition
7. BMP4 (Bone morphogenetic protein 4): listed by OmniPath ligrecextra; inhibition
8. BMP5 (Bone morphogenetic protein 5): listed by OmniPath ligrecextra; inhibition
9. BMP6 (Bone morphogenetic protein 6): listed by OmniPath ligrecextra; inhibition
10. BMP7 (Bone morphogenetic protein 7): listed by OmniPath ligrecextra; inhibition
11. BMP8A (Bone morphogenetic protein 8A): listed by OmniPath ligrecextra; inhibition
12. BMP8B (Bone morphogenetic protein 8B): listed by OmniPath ligrecextra; inhibition
13. GDF1 (Embryonic growth/differentiation factor 1): listed by OmniPath ligrecextra; inhibition
14. GDF3 (Growth/differentiation factor 3): listed by OmniPath ligrecextra; inhibition
15. GDF5 (Growth/differentiation factor 5): listed by OmniPath ligrecextra; inhibition
16. GDF6 (Growth/differentiation factor 6): listed by OmniPath ligrecextra; inhibition
17. GDF7 (Growth/differentiation factor 7): listed by OmniPath ligrecextra; inhibition
18. NODAL (Nodal homolog): listed by OmniPath ligrecextra; inhibition
19. TDGF1: listed by CellPhoneDB v5; Signaling by Left-right determination factor; ligand-receptor; inhibitory; PMID 22710174
20. TGFB1 (Transforming growth factor beta-1 proprotein): listed by OmniPath ligrecextra; inhibition
21. TGFB2 (Transforming growth factor beta-2 proprotein): listed by OmniPath ligrecextra; inhibition
22. TGFB3 (Transforming growth factor beta-3 proprotein): listed by OmniPath ligrecextra; inhibition

Ligand: LEFTY1
Protein name: Left-right determination factor 1